Relations of Homo sapiens GAB2 in PhosphoSitePlus, through Pathway Commons

GAB2 has its phosphorylation controlled by AKT1 [PMID 11782427, 19172738]; JAK2 [PMID 15170389, 17360941, 18644434, 19651622, 21722762, 22508938 and 5 more]; MAPK1 [PMID 15356145, 18180459, 19172738, 23186163, 25884760]; MAPK3 [PMID 15356145, 18180459, 19172738, 23186163, 25884760]; ZAP70 [PMID 11334882, 11572860, 15170389, 18180459, 18644434, 21403953 and 5 more].
GAB2 has its state changed by JAK2 [PMID 1374684, 1381348, 2466336, 2833705, 7543144, 7624799 and 126 more].